MNXR115553: nucleoside phosphoacylhydrolase

Reaction: 2 H(+) (MNXM1) + 4-nitrophenol (MNXM526) + a nucleoside 5'-phosphate (MNXM737907) = a p-nitrophenyl 5'-nucleotide (MNXM732287) + H2O (WATER)
Mass and charge balanced.
Compounds:
- H(+) (MNXM1; mnx:PROTON), H, charge 1, SMILES [H+]
- 4-nitrophenol (MNXM526; chebi:57917), C6H4NO3, charge -1, SMILES O=[N+]([O-])C1=CC=C([O-])C=C1
- a nucleoside 5'-phosphate (MNXM737907; chebi:57867), C5H7O6P*2, charge -2, SMILES [*][C@@H]1[C@H](O)[C@@H](COP(=O)([O-])[O-])O[C@H]1[*]
- a p-nitrophenyl 5'-nucleotide (MNXM732287; metacycM:P-Nitrophenyl-5-Nucleotides), C11H11NO8P*2, charge -1, SMILES [*][C@@H]1[C@H](O)[C@@H](COP(=O)([O-])OC2=CC=C([N+](=O)[O-])C=C2)O[C@H]1[*]
- H2O (WATER; mnx:WATER), H2O, charge 0, SMILES [H]O[H]
EC numbers: 3.6.1.24 (nucleoside phosphoacylhydrolase)

The same reaction in each source database:
- MetaCyc 3.6.1.24-RXN: a p-nitrophenyl 5'-nucleotide + H2O = a nucleoside 5'-monophosphate + 4-nitrophenol + 2 H+
